TRIM53CP (Homo sapiens): relations recorded in Comparative Toxicogenomics Database

TRIM53CP is affected by propanal [PMID 26079696].